Pathway figure: Summary diagram of the mechanism that B‐elemene increased the sensitivity of GIST cells to imatinib
Paper: β‐elemene promotes ferroptosis to improve the sensitivity of imatinib in gastrointestinal stromal tumours by targeting N6AMT1. Jin Lan, et al. Clin Transl Med. 2025 Sep;15(9). PMC12390768, F8

Caption: Summary diagram of the mechanism that β‐elemene increased the sensitivity of GIST cells to imatinib. β‐elemene specifically targets N6AMT1, inhibiting its transcriptional repression function and activating the NRF2‐HMOX1 signalling pathway to induce ferroptosis
